FDH1 (SGD:S000005915)
Organism: Saccharomyces cerevisiae S288C
Type: Gene Ontology causal activity model

Annotated activities:
- FDH1 has formate dehydrogenase (NAD+) activity [PMID 21246355]
- FDH1 acts in formate catabolic process [PMID 19564482]
Other statements:
- FDH1 (located in cytosol) [PMID 11921099]